RHEA:45776: nitrilase

Enzyme classification: EC 3.5.5.1, nitrilase
Equation: (indol-3-yl)acetonitrile + 2 H2O = (indol-3-yl)acetate + NH4(+)
Left side:
- (indol-3-yl)acetonitrile [indole-3-acetonitrile]: CHEBI:17566; formula C10H8N2, charge 0; SMILES N#CCc1c[nH]c2ccccc12
- 2 x H2O [water]: CHEBI:15377; formula H2O, charge 0; SMILES O
Right side:
- (indol-3-yl)acetate [indole-3-acetate]: CHEBI:30854; formula C10H8NO2, charge -1; SMILES O=C([O-])Cc1c[nH]c2ccccc12
- NH4(+) [ammonium]: CHEBI:28938; formula H4N, charge 1; SMILES [NH4+]
Reaction SMILES (left to right): N#CCC1=CN/C2=C\C=C/C=C\12.[H]O[H].[H]O[H]>>O=C([O-])CC1=CN/C2=C\C=C/C=C\12.[H][N+]([H])([H])[H]
Status: approved, chemically balanced.
Gene Ontology function: GO:0080061 indole-3-acetonitrile nitrilase activity
Cross-references: MetaCyc RXN-1404; KEGG R03093
Specific form of: a nitrile + 2 H2O = a carboxylate + NH4(+) (RHEA:21724)

Enzymes curated in Swiss-Prot (1 proteins, 1 organisms):
- Pseudomonas syringae pv. syringae (strain B728a): Psyr_0007, Nitrilase (Q500U1; experimental; PMID:19849791)

Literature: PMID:24837382, PMID:19849791
